N-(2-(4-bromocinnamylamino)ethyl)-5-isoquinolinesulfonamide
Homo sapiens, Comparative Toxicogenomics Database, MeSH C063509

N-(2-(4-bromocinnamylamino)ethyl)-5-isoquinolinesulfonamide results in decreased activity of protein:
- AKT1, RPS6KA3, RPS6KA5, RPS6KB1, SGK1 (PMID 10998351)
- CFTR (PMID 14744818)
- PRKCA (PMID 16361081)
- SCT (PMID 10880878)
- TYR (PMID 30849679)

N-(2-(4-bromocinnamylamino)ethyl)-5-isoquinolinesulfonamide results in decreased expression of mRNA:
- IL4, IL5 (PMID 11886533)
- PNPLA6 (PMID 20380879)
- XIAP (PMID 21255191)

N-(2-(4-bromocinnamylamino)ethyl)-5-isoquinolinesulfonamide results in decreased expression of protein:
- ABCB1 (PMID 23466342)
- PNPLA6 (PMID 20380879)

N-(2-(4-bromocinnamylamino)ethyl)-5-isoquinolinesulfonamide results in decreased secretion of protein:
- IL4, IL5 (PMID 11886533)

N-(2-(4-bromocinnamylamino)ethyl)-5-isoquinolinesulfonamide affects the phosphorylation of protein:
- AKT1 (PMID 17640974)

N-(2-(4-bromocinnamylamino)ethyl)-5-isoquinolinesulfonamide affects the localization of protein:
- CFTR (PMID 15994425)

N-(2-(4-bromocinnamylamino)ethyl)-5-isoquinolinesulfonamide results in decreased susceptibility to protein:
- LEP (PMID 11342529)

N-(2-(4-bromocinnamylamino)ethyl)-5-isoquinolinesulfonamide results in decreased phosphorylation of protein:
- PRKAR2A (PMID 25943029)

N-(2-(4-bromocinnamylamino)ethyl)-5-isoquinolinesulfonamide results in decreased stability of protein:
- RNF187 (PMID 25851810)

N-(2-(4-bromocinnamylamino)ethyl)-5-isoquinolinesulfonamide results in increased expression of protein:
- XIAP (PMID 21255191)

Interactions in context:
- N-(2-(4-bromocinnamylamino)ethyl)-5-isoquinolinesulfonamide inhibits the reaction [aranidipine results in increased expression of ABCA1 protein] (PMID 16306803)
- N-(2-(4-bromocinnamylamino)ethyl)-5-isoquinolinesulfonamide inhibits the reaction [Colforsin results in increased expression of ABCB1 mRNA] (PMID 12926078)
- N-(2-(4-bromocinnamylamino)ethyl)-5-isoquinolinesulfonamide inhibits the reaction [Colforsin results in decreased expression of ABCB4 mRNA] (PMID 12926078)
- N-(2-(4-bromocinnamylamino)ethyl)-5-isoquinolinesulfonamide inhibits the reaction [Bucladesine results in increased expression of ABCC2 protein] (PMID 26049102)
- N-(2-(4-bromocinnamylamino)ethyl)-5-isoquinolinesulfonamide inhibits the reaction [Colforsin promotes the reaction [[AHR protein binds to RELB protein] which binds to CXCL8 promoter]] (PMID 17823304)
- N-(2-(4-bromocinnamylamino)ethyl)-5-isoquinolinesulfonamide inhibits the reaction [Tetrachlorodibenzodioxin promotes the reaction [[AHR protein binds to RELB protein] which binds to CXCL8 promoter]] (PMID 17823304)
- SB 203580 inhibits the reaction [N-(2-(4-bromocinnamylamino)ethyl)-5-isoquinolinesulfonamide affects the phosphorylation of AKT1 protein] (PMID 17640974)
- N-(2-(4-bromocinnamylamino)ethyl)-5-isoquinolinesulfonamide inhibits the reaction [APOA1 protein results in increased expression of APOE mRNA] (PMID 22056562)
- N-(2-(4-bromocinnamylamino)ethyl)-5-isoquinolinesulfonamide inhibits the reaction [APOA1 protein results in increased expression of CETP mRNA] (PMID 22056562)
- N-(2-(4-bromocinnamylamino)ethyl)-5-isoquinolinesulfonamide inhibits the reaction [APOA1 protein results in increased secretion of APOE protein] (PMID 22056562)
- N-(2-(4-bromocinnamylamino)ethyl)-5-isoquinolinesulfonamide inhibits the reaction [APOA1 protein results in increased secretion of CETP protein] (PMID 22056562)
- N-(2-(4-bromocinnamylamino)ethyl)-5-isoquinolinesulfonamide inhibits the reaction [Cyclic AMP results in increased expression of AQP3 mRNA] (PMID 12542607)
- N-(2-(4-bromocinnamylamino)ethyl)-5-isoquinolinesulfonamide inhibits the reaction [VIP protein results in increased expression of AQP3 mRNA] (PMID 12542607)
- N-(2-(4-bromocinnamylamino)ethyl)-5-isoquinolinesulfonamide inhibits the reaction [Colforsin results in increased expression of AREG mRNA] (PMID 15967414)
- N-(2-(4-bromocinnamylamino)ethyl)-5-isoquinolinesulfonamide inhibits the reaction [Colforsin results in increased expression of AREG protein] (PMID 15967414)
- N-(2-(4-bromocinnamylamino)ethyl)-5-isoquinolinesulfonamide inhibits the reaction [Dinoprostone results in increased expression of AREG mRNA] (PMID 16888076)
- N-(2-(4-bromocinnamylamino)ethyl)-5-isoquinolinesulfonamide inhibits the reaction [FSHB protein results in increased expression of AREG mRNA] (PMID 15967414)
- N-(2-(4-bromocinnamylamino)ethyl)-5-isoquinolinesulfonamide inhibits the reaction [FSHB protein results in increased expression of AREG protein] (PMID 15967414)
- N-(2-(4-bromocinnamylamino)ethyl)-5-isoquinolinesulfonamide inhibits the reaction [LHB protein results in increased expression of AREG mRNA] (PMID 15967414)
- N-(2-(4-bromocinnamylamino)ethyl)-5-isoquinolinesulfonamide inhibits the reaction [LHB protein results in increased expression of AREG protein] (PMID 15967414)
- N-(2-(4-bromocinnamylamino)ethyl)-5-isoquinolinesulfonamide inhibits the reaction [4-(N-methyl-N-nitrosamino)-1-(3-pyridyl)-1-butanone results in increased phosphorylation of ATF1 protein] (PMID 16671086)
- N-(2-(4-bromocinnamylamino)ethyl)-5-isoquinolinesulfonamide inhibits the reaction [[Dinoprostone co-treated with PTGER1 protein] results in increased phosphorylation of ATF1 protein] (PMID 22188298)
- N-(2-(4-bromocinnamylamino)ethyl)-5-isoquinolinesulfonamide inhibits the reaction [Dinoprostone results in increased phosphorylation of ATF1 protein] (PMID 12164941)
- N-(2-(4-bromocinnamylamino)ethyl)-5-isoquinolinesulfonamide inhibits the reaction [Dinoprostone results in increased expression of ATF3 protein] (PMID 30409902)
- N-(2-(4-bromocinnamylamino)ethyl)-5-isoquinolinesulfonamide inhibits the reaction [Quercetin results in decreased expression of BIRC5 protein] (PMID 18377872)
- N-(2-(4-bromocinnamylamino)ethyl)-5-isoquinolinesulfonamide inhibits the reaction [Adenosine results in increased expression of BMP4 mRNA] (PMID 34070360)
- N-(2-(4-bromocinnamylamino)ethyl)-5-isoquinolinesulfonamide inhibits the reaction [cordycepin results in increased expression of BMP4 mRNA] (PMID 34070360)
- N-(2-(4-bromocinnamylamino)ethyl)-5-isoquinolinesulfonamide inhibits the reaction [WNT3A protein results in increased expression of BMP4 mRNA] (PMID 34070360)
- N-(2-(4-bromocinnamylamino)ethyl)-5-isoquinolinesulfonamide inhibits the reaction [LEP protein results in increased expression of CCL2] (PMID 11342529)
- N-(2-(4-bromocinnamylamino)ethyl)-5-isoquinolinesulfonamide inhibits the reaction [Lithium Chloride results in increased expression of CCND1 mRNA] (PMID 22493441)
- N-(2-(4-bromocinnamylamino)ethyl)-5-isoquinolinesulfonamide inhibits the reaction [TGFB1 protein results in increased expression of CDKN1A mRNA] (PMID 16361081)
- N-(2-(4-bromocinnamylamino)ethyl)-5-isoquinolinesulfonamide inhibits the reaction [TGFB1 protein results in increased expression of CDKN2B mRNA] (PMID 16361081)
- N-(2-(4-bromocinnamylamino)ethyl)-5-isoquinolinesulfonamide inhibits the reaction [1-Octanol results in increased activity of CFTR protein] (PMID 14967738)
- N-(2-(4-bromocinnamylamino)ethyl)-5-isoquinolinesulfonamide inhibits the reaction [Colforsin results in increased activity of CFTR protein] (PMID 14967738)
- N-(2-(4-bromocinnamylamino)ethyl)-5-isoquinolinesulfonamide inhibits the reaction [Colforsin results in increased phosphorylation of CFTR protein] (PMID 21724857)
- N-(2-(4-bromocinnamylamino)ethyl)-5-isoquinolinesulfonamide inhibits the reaction [tetramethylpyrazine results in increased activity of CFTR protein] (PMID 15763242)
- N-(2-(4-bromocinnamylamino)ethyl)-5-isoquinolinesulfonamide inhibits the reaction [CGA protein results in increased cleavage of SREBF1 protein] (PMID 26125464)
- N-(2-(4-bromocinnamylamino)ethyl)-5-isoquinolinesulfonamide inhibits the reaction [CGA protein results in increased cleavage of SREBF2 protein] (PMID 26125464)
- N-(2-(4-bromocinnamylamino)ethyl)-5-isoquinolinesulfonamide affects the reaction [Colforsin results in increased expression of CGB3 mRNA] (PMID 35908931)
- N-(2-(4-bromocinnamylamino)ethyl)-5-isoquinolinesulfonamide inhibits the reaction [Atrazine promotes the reaction [CGB3 protein results in increased abundance of Cyclic AMP]] (PMID 20667998)
- N-(2-(4-bromocinnamylamino)ethyl)-5-isoquinolinesulfonamide inhibits the reaction [Sodium Benzoate results in increased expression of CNTF protein] (PMID 26399250)
- N-(2-(4-bromocinnamylamino)ethyl)-5-isoquinolinesulfonamide inhibits the reaction [Dipyridamole inhibits the reaction [TGFB1 protein results in increased expression of COL1A1 mRNA]] (PMID 11576339)
- N-(2-(4-bromocinnamylamino)ethyl)-5-isoquinolinesulfonamide inhibits the reaction [Dipyridamole inhibits the reaction [TGFB1 protein results in increased expression of COL3A1 mRNA]] (PMID 11576339)
- N-(2-(4-bromocinnamylamino)ethyl)-5-isoquinolinesulfonamide inhibits the reaction [4-(N-methyl-N-nitrosamino)-1-(3-pyridyl)-1-butanone results in increased phosphorylation of CREB1 protein] (PMID 16671086)
- N-(2-(4-bromocinnamylamino)ethyl)-5-isoquinolinesulfonamide inhibits the reaction [Adenosine results in increased expression of CREB1 mRNA] (PMID 34070360)
- N-(2-(4-bromocinnamylamino)ethyl)-5-isoquinolinesulfonamide inhibits the reaction [bisphenol A results in increased phosphorylation of and results in increased activity of CREB1 protein] (PMID 19654912)
- N-(2-(4-bromocinnamylamino)ethyl)-5-isoquinolinesulfonamide inhibits the reaction [cordycepin results in increased expression of CREB1 mRNA] (PMID 34070360)
- N-(2-(4-bromocinnamylamino)ethyl)-5-isoquinolinesulfonamide inhibits the reaction [Dinoprostone results in increased phosphorylation of CREB1 protein] (PMID 12164941)
- N-(2-(4-bromocinnamylamino)ethyl)-5-isoquinolinesulfonamide inhibits the reaction [Lipopolysaccharides results in increased phosphorylation of CREB1 protein] (PMID 30269738)
- N-(2-(4-bromocinnamylamino)ethyl)-5-isoquinolinesulfonamide inhibits the reaction [WNT3A protein results in increased expression of CREB1 mRNA] (PMID 34070360)
- N-(2-(4-bromocinnamylamino)ethyl)-5-isoquinolinesulfonamide inhibits the reaction [Lithium Chloride affects the localization of CTNNB1 protein] (PMID 22493441)
- N-(2-(4-bromocinnamylamino)ethyl)-5-isoquinolinesulfonamide inhibits the reaction [Lithium Chloride affects the localization of CTNNB1 protein modified form] (PMID 22493441)
- N-(2-(4-bromocinnamylamino)ethyl)-5-isoquinolinesulfonamide inhibits the reaction [Asbestos, Crocidolite results in increased secretion of CXCL8 protein] (PMID 8969274)
- N-(2-(4-bromocinnamylamino)ethyl)-5-isoquinolinesulfonamide inhibits the reaction [N(6)-benzoyl-cyclic AMP inhibits the reaction [Tobacco Smoke Pollution analog results in increased secretion of CXCL8 protein]] (PMID 22363678)
- N-(2-(4-bromocinnamylamino)ethyl)-5-isoquinolinesulfonamide inhibits the reaction [3',4'-dimethoxyflavone results in increased expression of CYP11B1 mRNA] (PMID 22172629)
- N-(2-(4-bromocinnamylamino)ethyl)-5-isoquinolinesulfonamide inhibits the reaction [Cyclic AMP results in increased expression of CYP11B1 mRNA] (PMID 22172629)
- N-(2-(4-bromocinnamylamino)ethyl)-5-isoquinolinesulfonamide inhibits the reaction [LEP protein results in increased expression of CYP19A1 protein] (PMID 28571770)
- N-(2-(4-bromocinnamylamino)ethyl)-5-isoquinolinesulfonamide inhibits the reaction [o,p'-DDT results in increased expression of CYP19A1 protein] (PMID 20678559)
- N-(2-(4-bromocinnamylamino)ethyl)-5-isoquinolinesulfonamide inhibits the reaction [Tetrachlorodibenzodioxin results in increased expression of CYP19A1 mRNA] (PMID 19147701)
- N-(2-(4-bromocinnamylamino)ethyl)-5-isoquinolinesulfonamide inhibits the reaction [Water Pollutants, Chemical analog results in increased expression of CYP19A1 mRNA] (PMID 21932247)
- N-(2-(4-bromocinnamylamino)ethyl)-5-isoquinolinesulfonamide inhibits the reaction [Dinoprostone results in increased expression of CYP1B1 mRNA] (PMID 20093341)
- N-(2-(4-bromocinnamylamino)ethyl)-5-isoquinolinesulfonamide inhibits the reaction [Dinoprostone results in increased expression of CYP1B1 protein] (PMID 20093341)
- N-(2-(4-bromocinnamylamino)ethyl)-5-isoquinolinesulfonamide inhibits the reaction [Lithium Chloride results in increased expression of EGFR mRNA] (PMID 22493441)
- N-(2-(4-bromocinnamylamino)ethyl)-5-isoquinolinesulfonamide inhibits the reaction [Dinoprostone results in increased expression of EREG mRNA] (PMID 16888076)
- N-(2-(4-bromocinnamylamino)ethyl)-5-isoquinolinesulfonamide affects the reaction [Colforsin results in increased expression of ERVFRD-1 mRNA] (PMID 35908931)
- N-(2-(4-bromocinnamylamino)ethyl)-5-isoquinolinesulfonamide inhibits the reaction [Cyclic AMP results in increased activity of ESR1 protein] (PMID 20360387)
- N-(2-(4-bromocinnamylamino)ethyl)-5-isoquinolinesulfonamide inhibits the reaction [Arachidonic Acid results in increased expression of FOS mRNA] (PMID 10864209)
- N-(2-(4-bromocinnamylamino)ethyl)-5-isoquinolinesulfonamide inhibits the reaction [Dieldrin results in increased expression of FOS mRNA] (PMID 31068361)
- N-(2-(4-bromocinnamylamino)ethyl)-5-isoquinolinesulfonamide inhibits the reaction [[FSHB protein co-treated with Testosterone] results in increased chemical synthesis of Estradiol] (PMID 18535249)
- N-(2-(4-bromocinnamylamino)ethyl)-5-isoquinolinesulfonamide inhibits the reaction [[FSHB protein co-treated with Testosterone] results in increased chemical synthesis of Progesterone] (PMID 18535249)
- N-(2-(4-bromocinnamylamino)ethyl)-5-isoquinolinesulfonamide inhibits the reaction [FSHB protein results in increased secretion of Progesterone] (PMID 15967414)
- N-(2-(4-bromocinnamylamino)ethyl)-5-isoquinolinesulfonamide inhibits the reaction [Colforsin results in increased activity of GCM1 protein] (PMID 16166624)
- N-(2-(4-bromocinnamylamino)ethyl)-5-isoquinolinesulfonamide inhibits the reaction [[GPER1 protein co-treated with Estradiol] results in increased phosphorylation of MAPK1 protein] (PMID 37372083)
- N-(2-(4-bromocinnamylamino)ethyl)-5-isoquinolinesulfonamide inhibits the reaction [[GPER1 protein co-treated with Estradiol] results in increased phosphorylation of MAPK3 protein] (PMID 37372083)
- N-(2-(4-bromocinnamylamino)ethyl)-5-isoquinolinesulfonamide inhibits the reaction [Caffeine results in increased phosphorylation of GSK3B protein] (PMID 21229324)
- N-(2-(4-bromocinnamylamino)ethyl)-5-isoquinolinesulfonamide inhibits the reaction [Colforsin results in increased expression of HMOX1 protein] (PMID 19483313)
- N-(2-(4-bromocinnamylamino)ethyl)-5-isoquinolinesulfonamide inhibits the reaction [Isoproterenol results in increased expression of HMOX1 protein] (PMID 19483313)
- N-(2-(4-bromocinnamylamino)ethyl)-5-isoquinolinesulfonamide inhibits the reaction [Bucladesine results in increased expression of ID1 mRNA] (PMID 20522807)
- N-(2-(4-bromocinnamylamino)ethyl)-5-isoquinolinesulfonamide inhibits the reaction [Iloprost results in increased expression of ID1 mRNA] (PMID 20522807)
- N-(2-(4-bromocinnamylamino)ethyl)-5-isoquinolinesulfonamide inhibits the reaction [IL4 protein results in increased expression of IGHE mRNA] (PMID 12230500)
- N-(2-(4-bromocinnamylamino)ethyl)-5-isoquinolinesulfonamide inhibits the reaction [IL4 protein results in increased expression of IGHE mRNA alternative form] (PMID 12230500)
- N-(2-(4-bromocinnamylamino)ethyl)-5-isoquinolinesulfonamide inhibits the reaction [Cimetidine results in increased expression of IL18 protein] (PMID 16723495)
- N-(2-(4-bromocinnamylamino)ethyl)-5-isoquinolinesulfonamide inhibits the reaction [Histamine results in increased expression of IL18 protein] (PMID 16723495)
- N-(2-(4-bromocinnamylamino)ethyl)-5-isoquinolinesulfonamide inhibits the reaction [2-(2-fluorobenzamido)benzoate ethyl ester inhibits the reaction [N-Formylmethionine Leucyl-Phenylalanine results in increased expression of ITGAM protein]] (PMID 21457779)
- N-(2-(4-bromocinnamylamino)ethyl)-5-isoquinolinesulfonamide inhibits the reaction [Rolipram inhibits the reaction [N-Formylmethionine Leucyl-Phenylalanine results in increased expression of ITGAM protein]] (PMID 21457779)
- N-(2-(4-bromocinnamylamino)ethyl)-5-isoquinolinesulfonamide promotes the reaction [N-Formylmethionine Leucyl-Phenylalanine results in increased expression of ITGAM protein] (PMID 21457779)
- N-(2-(4-bromocinnamylamino)ethyl)-5-isoquinolinesulfonamide inhibits the reaction [Isoproterenol results in increased activity of [KCNQ1 protein binds to KCNE1 protein]] (PMID 16909339)
- N-(2-(4-bromocinnamylamino)ethyl)-5-isoquinolinesulfonamide inhibits the reaction [TGFB1 protein results in decreased expression of KCNH2 protein] (PMID 22853924)
- N-(2-(4-bromocinnamylamino)ethyl)-5-isoquinolinesulfonamide inhibits the reaction [TGFB1 protein results in decreased expression of KCNJ2 protein] (PMID 22853924)
- N-(2-(4-bromocinnamylamino)ethyl)-5-isoquinolinesulfonamide inhibits the reaction [LEP protein results in increased chemical synthesis of Reactive Oxygen Species] (PMID 11342529)
- N-(2-(4-bromocinnamylamino)ethyl)-5-isoquinolinesulfonamide inhibits the reaction [Colforsin results in increased expression of LGALS13 mRNA] (PMID 35908931)
- N-(2-(4-bromocinnamylamino)ethyl)-5-isoquinolinesulfonamide inhibits the reaction [LHB protein results in increased secretion of Progesterone] (PMID 15967414)
- N-(2-(4-bromocinnamylamino)ethyl)-5-isoquinolinesulfonamide inhibits the reaction [4-(N-methyl-N-nitrosamino)-1-(3-pyridyl)-1-butanone results in increased phosphorylation of MAPK1 protein] (PMID 16671086)
- N-(2-(4-bromocinnamylamino)ethyl)-5-isoquinolinesulfonamide inhibits the reaction [Selegiline results in increased phosphorylation of MAPK1 protein] (PMID 16099847)
- N-(2-(4-bromocinnamylamino)ethyl)-5-isoquinolinesulfonamide inhibits the reaction [Terbutaline inhibits the reaction [Shiga Toxin results in increased expression of MAPK1 protein]] (PMID 11675405)
- N-(2-(4-bromocinnamylamino)ethyl)-5-isoquinolinesulfonamide inhibits the reaction [4-(N-methyl-N-nitrosamino)-1-(3-pyridyl)-1-butanone results in increased phosphorylation of MAPK3 protein] (PMID 16671086)
- N-(2-(4-bromocinnamylamino)ethyl)-5-isoquinolinesulfonamide inhibits the reaction [Selegiline results in increased phosphorylation of MAPK3 protein] (PMID 16099847)
- N-(2-(4-bromocinnamylamino)ethyl)-5-isoquinolinesulfonamide inhibits the reaction [Terbutaline inhibits the reaction [Shiga Toxin results in increased expression of MAPK3 protein]] (PMID 11675405)
- N-(2-(4-bromocinnamylamino)ethyl)-5-isoquinolinesulfonamide inhibits the reaction [Norepinephrine results in increased expression of MMP9 mRNA] (PMID 24929186)
- N-(2-(4-bromocinnamylamino)ethyl)-5-isoquinolinesulfonamide inhibits the reaction [cadmium acetate results in increased expression of NR4A1 protein] (PMID 15016657)
- N-(2-(4-bromocinnamylamino)ethyl)-5-isoquinolinesulfonamide inhibits the reaction [[Dinoprostone co-treated with PTGER1 protein] results in increased expression of NR4A2 mRNA] (PMID 22188298)
- N-(2-(4-bromocinnamylamino)ethyl)-5-isoquinolinesulfonamide inhibits the reaction [[Dinoprostone co-treated with PTGER1 protein] results in increased expression of NR4A2 protein] (PMID 22188298)
- N-(2-(4-bromocinnamylamino)ethyl)-5-isoquinolinesulfonamide inhibits the reaction [Tetrachlorodibenzodioxin results in increased expression of PLA2G4A mRNA] (PMID 18938131)
- N-(2-(4-bromocinnamylamino)ethyl)-5-isoquinolinesulfonamide inhibits the reaction [PLD1 protein promotes the reaction [cobaltous chloride results in increased expression of PTGS2 protein]] (PMID 17640750)
- N-(2-(4-bromocinnamylamino)ethyl)-5-isoquinolinesulfonamide inhibits the reaction [Resveratrol results in increased phosphorylation of PRKAR2A protein] (PMID 25943029)
- N-(2-(4-bromocinnamylamino)ethyl)-5-isoquinolinesulfonamide inhibits the reaction [[Dinoprostone co-treated with PTGER1 protein] results in increased phosphorylation of RELA protein] (PMID 22188298)
- N-(2-(4-bromocinnamylamino)ethyl)-5-isoquinolinesulfonamide inhibits the reaction [Tetrachlorodibenzodioxin results in increased expression of PTGS2 mRNA] (PMID 18938131, 19147701)
- N-(2-(4-bromocinnamylamino)ethyl)-5-isoquinolinesulfonamide inhibits the reaction [PTH protein results in decreased uptake of Phosphates] (PMID 27432882)
- N-(2-(4-bromocinnamylamino)ethyl)-5-isoquinolinesulfonamide inhibits the reaction [Berberine results in decreased expression of SI mRNA] (PMID 20229011)
- [N-(2-(4-bromocinnamylamino)ethyl)-5-isoquinolinesulfonamide co-treated with TNF protein] results in decreased expression of SIRT1 protein (PMID 24145604)
- N-(2-(4-bromocinnamylamino)ethyl)-5-isoquinolinesulfonamide inhibits the reaction [Dinoprostone results in decreased expression of SIRT1 protein] (PMID 30409902)
- N-(2-(4-bromocinnamylamino)ethyl)-5-isoquinolinesulfonamide inhibits the reaction [Resveratrol results in increased expression of SIRT1 protein] (PMID 25943029)
- N-(2-(4-bromocinnamylamino)ethyl)-5-isoquinolinesulfonamide inhibits the reaction [Bucladesine results in increased expression of and results in increased stability of SLC2A5 mRNA] (PMID 12820898)
- N-(2-(4-bromocinnamylamino)ethyl)-5-isoquinolinesulfonamide inhibits the reaction [Bucladesine results in increased expression of SOD2 mRNA] (PMID 20685861)
- N-(2-(4-bromocinnamylamino)ethyl)-5-isoquinolinesulfonamide inhibits the reaction [Medroxyprogesterone Acetate results in increased expression of SOD2 mRNA] (PMID 20685861)
- N-(2-(4-bromocinnamylamino)ethyl)-5-isoquinolinesulfonamide inhibits the reaction [Lithium Chloride results in increased phosphorylation of and results in increased activity of STAT3 protein] (PMID 22493441)
- N-(2-(4-bromocinnamylamino)ethyl)-5-isoquinolinesulfonamide inhibits the reaction [5-methyltetrahydrofolate inhibits the reaction [Palmitic Acid results in decreased phosphorylation of STK11 protein]] (PMID 26400185)
- N-(2-(4-bromocinnamylamino)ethyl)-5-isoquinolinesulfonamide inhibits the reaction [butylbenzyl phthalate affects the localization of TFAP2A protein] (PMID 22552774)
- N-(2-(4-bromocinnamylamino)ethyl)-5-isoquinolinesulfonamide inhibits the reaction [Dibutyl Phthalate affects the localization of TFAP2A protein] (PMID 22552774)
- N-(2-(4-bromocinnamylamino)ethyl)-5-isoquinolinesulfonamide inhibits the reaction [Dieldrin results in increased expression of TNF mRNA] (PMID 31068361)
- N-(2-(4-bromocinnamylamino)ethyl)-5-isoquinolinesulfonamide inhibits the reaction [Terbutaline inhibits the reaction [Shiga Toxin results in increased expression of TNF protein]] (PMID 11675405)
- N-(2-(4-bromocinnamylamino)ethyl)-5-isoquinolinesulfonamide inhibits the reaction [Terbutaline results in decreased expression of TNF mRNA] (PMID 11675405)
- N-(2-(4-bromocinnamylamino)ethyl)-5-isoquinolinesulfonamide inhibits the reaction [Colforsin results in increased phosphorylation of VASP protein] (PMID 32409581)
- N-(2-(4-bromocinnamylamino)ethyl)-5-isoquinolinesulfonamide inhibits the reaction [N(6)-benzoyl-cyclic AMP results in increased phosphorylation of VASP protein] (PMID 22363678)

Effects on cell and tissue processes:
- N-(2-(4-bromocinnamylamino)ethyl)-5-isoquinolinesulfonamide inhibits the reaction [2-(2-fluorobenzamido)benzoate ethyl ester inhibits the reaction [N-Formylmethionine Leucyl-Phenylalanine results in increased activation of protein kinase B activity]], in Neutrophils, Cells, Cultured (PMID 21457779)
- N-(2-(4-bromocinnamylamino)ethyl)-5-isoquinolinesulfonamide promotes the reaction [N-Formylmethionine Leucyl-Phenylalanine results in increased activation of protein kinase B activity], in Neutrophils, Cells, Cultured (PMID 21457779)
- N-(2-(4-bromocinnamylamino)ethyl)-5-isoquinolinesulfonamide inhibits the reaction [4-(3-Butoxy-4-methoxybenzyl)-2-imidazolidinone results in decreased apoptotic process], in Neutrophils (PMID 9694511)
- N-(2-(4-bromocinnamylamino)ethyl)-5-isoquinolinesulfonamide inhibits the reaction [[Colchicine co-treated with Tretinoin] results in increased apoptotic process], in Brain, Cell Line, Tumor (PMID 8135827)
- N-(2-(4-bromocinnamylamino)ethyl)-5-isoquinolinesulfonamide inhibits the reaction [Dinoprostone results in decreased apoptotic process], in Neutrophils (PMID 9694511)
- N-(2-(4-bromocinnamylamino)ethyl)-5-isoquinolinesulfonamide inhibits the reaction [Dinoprostone results in decreased apoptotic process], in Caco-2 Cells (PMID 17640974)
- SB 203580 inhibits the reaction [N-(2-(4-bromocinnamylamino)ethyl)-5-isoquinolinesulfonamide inhibits the reaction [Dinoprostone results in decreased apoptotic process]], in Caco-2 Cells (PMID 17640974)
- N-(2-(4-bromocinnamylamino)ethyl)-5-isoquinolinesulfonamide inhibits the reaction [bisphenol A results in increased cell population proliferation], in Testis, Cell Line, Tumor (PMID 19654912)
- N-(2-(4-bromocinnamylamino)ethyl)-5-isoquinolinesulfonamide affects melanin biosynthetic process, in Melanocytes, Cells, Cultured (PMID 30849679)
- [N-(2-(4-bromocinnamylamino)ethyl)-5-isoquinolinesulfonamide affects melanin biosynthetic process] which results in decreased abundance of Melanins, in Melanocytes, Cells, Cultured (PMID 30849679)
- N-(2-(4-bromocinnamylamino)ethyl)-5-isoquinolinesulfonamide inhibits the reaction [diethyl phosphate results in increased negative regulation of cortisol secretion], in Adrenal Cortex, Cell Line, Tumor (PMID 35777568)
- [N-(2-(4-bromocinnamylamino)ethyl)-5-isoquinolinesulfonamide co-treated with cordycepin] inhibits the reaction [Lipopolysaccharides results in increased positive regulation of cell migration], in HCT116 Cells (PMID 30269738)
- N-(2-(4-bromocinnamylamino)ethyl)-5-isoquinolinesulfonamide inhibits the reaction [CYP3A4 protein results in increased positive regulation of cell population proliferation], in Hepatocytes, Cell Line (PMID 21566342)
- N-(2-(4-bromocinnamylamino)ethyl)-5-isoquinolinesulfonamide results in decreased positive regulation of cell population proliferation, in Hepatocytes, Cell Line (PMID 21566342)
- N-(2-(4-bromocinnamylamino)ethyl)-5-isoquinolinesulfonamide inhibits the reaction [IL4 protein results in increased positive regulation of immunoglobulin production], in B-Lymphocytes, Cells, Cultured (PMID 12230500)
- N-(2-(4-bromocinnamylamino)ethyl)-5-isoquinolinesulfonamide inhibits the reaction [IL4 protein results in increased positive regulation of isotype switching to IgE isotypes], in B-Lymphocytes, Cells, Cultured (PMID 12230500)
- N-(2-(4-bromocinnamylamino)ethyl)-5-isoquinolinesulfonamide inhibits the reaction [beta-ionone results in increased positive regulation of melanin biosynthetic process], in Epidermis, Melanocytes, Cells, Cultured (PMID 27226631)
- N-(2-(4-bromocinnamylamino)ethyl)-5-isoquinolinesulfonamide inhibits the reaction [Quercetin results in increased positive regulation of nitric oxide biosynthetic process], in Human Umbilical Vein Endothelial Cells (PMID 22488414)
- N-(2-(4-bromocinnamylamino)ethyl)-5-isoquinolinesulfonamide inhibits the reaction [2-(2-fluorobenzamido)benzoate ethyl ester inhibits the reaction [N-Formylmethionine Leucyl-Phenylalanine results in increased positive regulation of reactive oxygen species biosynthetic process]], in Neutrophils, Cells, Cultured (PMID 21457779)
- N-(2-(4-bromocinnamylamino)ethyl)-5-isoquinolinesulfonamide inhibits the reaction [Rolipram inhibits the reaction [N-Formylmethionine Leucyl-Phenylalanine results in increased positive regulation of reactive oxygen species biosynthetic process]], in Neutrophils, Cells, Cultured (PMID 21457779)
- N-(2-(4-bromocinnamylamino)ethyl)-5-isoquinolinesulfonamide promotes the reaction [N-Formylmethionine Leucyl-Phenylalanine results in increased positive regulation of reactive oxygen species biosynthetic process], in Neutrophils, Cells, Cultured (PMID 21457779)
- N-(2-(4-bromocinnamylamino)ethyl)-5-isoquinolinesulfonamide inhibits the reaction [2-(2-fluorobenzamido)benzoate ethyl ester inhibits the reaction [N-Formylmethionine Leucyl-Phenylalanine results in increased positive regulation of superoxide anion generation]], in Neutrophils, Cells, Cultured (PMID 21457779)
- N-(2-(4-bromocinnamylamino)ethyl)-5-isoquinolinesulfonamide inhibits the reaction [Alprostadil inhibits the reaction [N-Formylmethionine Leucyl-Phenylalanine results in increased positive regulation of superoxide anion generation]], in Neutrophils, Cells, Cultured (PMID 21457779)
- N-(2-(4-bromocinnamylamino)ethyl)-5-isoquinolinesulfonamide inhibits the reaction [Rolipram inhibits the reaction [N-Formylmethionine Leucyl-Phenylalanine results in increased positive regulation of superoxide anion generation]], in Neutrophils, Cells, Cultured (PMID 21457779)
- N-(2-(4-bromocinnamylamino)ethyl)-5-isoquinolinesulfonamide results in increased proton-transporting ATPase activity, rotational mechanism, in HEK293 Cells, Lysosomes (PMID 32409581)
- N-(2-(4-bromocinnamylamino)ethyl)-5-isoquinolinesulfonamide inhibits the reaction [SCT protein results in increased transepithelial transport], in Caco-2 Cells (PMID 10880878)
- N-(2-(4-bromocinnamylamino)ethyl)-5-isoquinolinesulfonamide inhibits the reaction [[SCT protein results in increased transepithelial transport] which results in increased transport of Ions], in Caco-2 Cells (PMID 10880878)
